NDFIP1: innate immunity interactions
Curated in InnateDB. Organism: Homo sapiens.

MAVS physically associates with NDFIP1 (physical association). anti bait coimmunoprecipitation, epithelial cell, embryonic kidney cell line, PMID 23087404